MNXR181848: aldehyde dehydrogenase [NAD(P)+]

Reaction: NADH (MNXM10) + triacontanoate (MNXM61353) = 21,24-triacontadienal (MNXM35532) + NAD(+) (MNXM8) + H2O (WATER)
Not balanced or not checked.
Compounds:
- NADH (MNXM10; chebi:57945), C21H27N7O14P2, charge -2, SMILES NC(=O)C1=CN([C@@H]2O[C@H](COP(=O)([O-])OP(=O)([O-])OC[C@H]3O[C@@H](N4C=NC5=C4N=CN=C5N)[C@H](O)[C@@H]3O)[C@@H](O)[C@H]2O)C=CC1
- triacontanoate (MNXM61353; chebi:31004), C30H59O2, charge -1, SMILES CCCCCCCCCCCCCCCCCCCCCCCCCCCCCC(=O)[O-]
- 21,24-triacontadienal (MNXM35532; metacycM:CPD-7890), C30H56O, charge 0, SMILES CCCCC/C=C/C/C=C/CCCCCCCCCCCCCCCCCCCC=O
- NAD(+) (MNXM8; chebi:57540), C21H26N7O14P2, charge -1, SMILES NC(=O)C1=CC=C[N+]([C@@H]2O[C@H](COP(=O)([O-])OP(=O)([O-])OC[C@H]3O[C@@H](N4C=NC5=C4N=CN=C5N)[C@H](O)[C@@H]3O)[C@@H](O)[C@H]2O)=C1
- H2O (WATER; mnx:WATER), H2O, charge 0, SMILES [H]O[H]
EC numbers: 1.2.1.5 (aldehyde dehydrogenase [NAD(P)(+)])

The same reaction in each source database:
- ModelSEED rxn36534 (aldehyde dehydrogenase [NAD(P)+]; ALDEHYDE-DEHYDROGENASE-NADORNOP+-RXN.c.metaexp.CPD-7837_CPD-7890_NAD_NADH; ALDH; aldehyde:NAD(P)+ oxidoreductase): H2O + NAD + 2 H+ + 21,24-triacontadienal = NADH + melissate
